# Caspase-4 (gene CASP4, UniProt P70343, HMDBP14455); also called CASP-4, Caspase-11, Protease ICH-3, CASP-11

Organism: Mus musculus
EC: 3.4.22.64
Specific function: Inflammatory caspase that acts as an essential effector of NLRP3 inflammasome-dependent CASP1 activation and IL1B and IL18 secretion in response to non-canonical activators, such as UVB radiation, cholera enterotoxin subunit B and cytosolic LPS, as well as infection with Gram-negative bacteria (PubMed:8702803, PubMed:9038361, PubMed:22002608, PubMed:25119034). Thiol protease that cleaves a tetrapeptide after an Asp residue at position P1 (By similarity). Independently of NLRP3 inflammasome and CASP1, promotes pyroptosis, through GSDMD cleavage and activation, followed by IL1A, IL18 and HMGB1 release in response to non-canonical inflammasome activators (PubMed:22002608, PubMed:26320999, PubMed:26375003). Plays a crucial role in the restriction of Salmonella typhimurium replication in colonic epithelial cells during infection: in later stages of the infection, LPS from cytosolic Salmonella triggers CASP4 activation, which catalyzes cleavage of GSDMD, resulting in pyroptosis of infected cells and their extrusion into the gut lumen, as well as in IL18 secretion (PubMed:25121752, PubMed:26375003). Cleavage of GSDMD is not strictly dependent on the consensus cleavage site but depends on an exosite interface on CASP4 that recognizes and binds the Gasdermin-D, C-terminal (GSDMD-CT) part (PubMed:32554464, PubMed:32109412). Pyroptosis limits bacterial replication, while cytokine secretion promotes the recruitment and activation of immune cells and triggers mucosal inflammation (PubMed:25121752). Involved in LPS-induced IL6 secretion; this activity may not require caspase enzymatic activity (By similarity). Involved in cell death induced by endoplasmic reticulum stress (By similarity). Activated by direct binding to LPS without the need of an upstream sensor (PubMed:25119034). Does not directly process IL1B (PubMed:8702803, PubMed:9038361). During non-canonical inflammasome activation, cuts CGAS and may play a role in the regulation of antiviral innate immune activation (PubMed:28314590).
Domains: CARD (PF00619)

## Pathways
Neutrophil extracellular trap formation (map04613); NOD-like receptor signaling pathway (map04621); Salmonella infection (map05132)

## Associated metabolites
Tetrapeptide

## Gene Ontology
Biological process: positive regulation of interleukin-1 beta production; intrinsic apoptotic signaling pathway in response to endoplasmic reticulum stress; protein autoprocessing; ectopic germ cell programmed cell death; cellular response to amyloid-beta; intrinsic apoptotic signaling pathway; execution phase of apoptosis; pyroptosis; positive regulation of tumor necrosis factor-mediated signaling pathway; innate immune response; regulation of inflammatory response; regulation of apoptotic process; actin filament organization; inflammatory response
Cellular component: neuron projection; cytosol; AIM2 inflammasome complex; IPAF inflammasome complex; NLRP3 inflammasome complex; mitochondrion; cytoplasm; endoplasmic reticulum membrane; endoplasmic reticulum; plasma membrane; neuronal cell body; protein-containing complex; extracellular region
Molecular function: cysteine-type endopeptidase activity; CARD domain binding; cysteine-type endopeptidase activity involved in apoptotic signaling pathway; scaffold protein binding

## References
PMID 15489334, PMID 16141072, PMID 19468303, PMID 30692621, PMID 28314590, PMID 32109412, PMID 8702803, PMID 9038361, PMID 10986288, PMID 16670335, PMID 22002608, PMID 25119034, PMID 26320999, PMID 26375003, PMID 26375259, PMID 32554464